Mir467e (MGI:MGI:3718541)
GO-CAM causal activity model. Organism: Mus musculus.

Other statements:
- Mir467e (part of RISC complex) [direct assay: PMID 23185045]